Drug group: Remifentanil
KEGG drug group DG00795

Class:
- Neuropsychiatric agent
- DG02030  Anesthetics
- DG02027  General anesthetics
- DG02026  Opioid anesthetics
- DG01564  Opioid receptor agonist
- DG01563  mu-Opioid receptor agonist
- Analgesic
- DG01984  Opioid analgesics

Members:
- D08473  Remifentanil (INN)
- D01177  Remifentanil hydrochloride (JAN/USAN)  <JP/US>

Comment:
- ATC code: N01AH06
